CD48 antigen
KEGG ortholog K06479
Symbol: CD48, BCM1

Pathways:
- IgSF CAM signaling (map04517)
- Natural killer cell mediated cytotoxicity (map04650)

Functional classification:
- KEGG Orthology (KO) > Brite Hierarchies > Protein families: signaling and cellular processes > Cell adhesion molecules
- KEGG Orthology (KO) > Brite Hierarchies > Protein families: signaling and cellular processes > CD molecules
- KEGG Orthology (KO) > Brite Hierarchies > Protein families: signaling and cellular processes > Glycosylphosphatidylinositol (GPI)-anchored proteins
- Cell adhesion molecules > Immunoglobulin superfamily > SLAM/CD2 family
- CD molecules > Proteins
- Glycosylphosphatidylinositol (GPI)-anchored proteins > Receptors

Genes in model organisms:
- Homo sapiens (human): CD48
- Mus musculus (house mouse): Cd48
- Rattus norvegicus (rat): Cd48

References:
- Vaughan HA et al. The isolation of cDNA clones for CD48. Immunogenetics 33:113-7 (1991) PMID:1999351
- Elishmereni M and Levi-Schaffer F. CD48: A co-stimulatory receptor of immunity. Int J Biochem Cell Biol 43:25-8 (2011) doi:10.1016/j.biocel.2010.09.001
